Oligosaccharide phosphate (cpd12357) in ModelSEED biochemistry

formula C88H147N2O74P, charge -2, mass 503.0; SMILES CC([O-])=N[C@H]1[C@H](O[C@H]2[C@H](O)[C@@H](N=C(C)[O-])C(OP(=O)(O)O)O[C@@H]2CO)O[C@H](CO)[C@@H](O[C@@H]2O[C@H](CO[C@H]3O[C@H](CO[C@H]4O[C@H](CO)[C@@H](O)[C@H](O)[C@@H]4O[C@H]4O[C@H](CO)[C@@H](O)[C@H](O)[C@@H]4O)[C@@H](O)[C@H](O[C@H]4O[C@H](CO)[C@@H](O)[C@H](O)[C@@H]4O[C@H]4O[C@H](CO)[C@@H](O)[C@H](O)[C@@H]4O)[C@@H]3O)[C@@H](O)[C@H](O[C@H]3O[C@H](CO)[C@@H](O)[C@H](O)[C@@H]3O[C@H]3O[C@H](CO)[C@@H](O)[C@H](O)[C@@H]3O[C@H]3O[C@H](CO)[C@@H](O)[C@H](O[C@H]4O[C@H](CO)[C@@H](O)[C@H](O[C@H]5O[C@H](CO)[C@@H](O)[C@H](O)[C@H]5O[C@H]5O[C@H](CO)[C@@H](O)[C@H](O)[C@H]5O)[C@H]4O)[C@@H]3O)[C@@H]2O)[C@@H]1O; InChIKey ZRARWAFUFJIPIQ-XPBGTQQFSA-L

Synonyms: (glucosyl)3-(mannosyl)9-(N-acetylglucosaminyl)2-phosphate; an oligosaccharide phosphate; an oligosaccharide-(1->4)-N,N'-diacetylchitobiosylphosphate (2-); an oligosaccharide-(1->4)-N-acetyl-beta-D-glucosamine-(1->4)-N-acetyl-alpha-D-glucosamine 1-phosphate

KEGG C03632; MetaCyc GLUCOSYL3-MANNOSYL9-N-ACETYLGLUCOSA, Oligosaccharide-Phosphate; ChEBI 132525

Formed in:
- H2O + Oligosaccharide-PP-Dol <=> H+ + Dolichyl phosphate + Oligosaccharide phosphate (rxn06632, EC 3.6.1.44)
- H2O + OLIGOSACCHARIDE-DIPHOSPHODOLICHOL <=> 2 H+ + Oligosaccharide phosphate + DOLICHOLP (rxn18186, EC 3.6.1.44)
- H2O + CPD-18076 <=> 2 H+ + Oligosaccharide phosphate + DOLICHOLP (rxn41670, EC 3.6.1.44)
- H2O + a dolichyl diphosphooligosaccharide <=> 2 H+ + Dolichyl phosphate + Oligosaccharide phosphate (rxn48964)